phosphoamidase
EC 3.9.1.1
Class: Hydrolases > Acting on phosphorus-nitrogen bonds > Acting on phosphorus-nitrogen bonds (only sub-subclass identified to date)
Systematic name: phosphamide hydrolase
Also called: creatine phosphatase

[Reaction]
N-phosphocreatine + H2O = creatine + phosphate

[Reactions in KEGG]
Phosphocreatine + H2O <=> Creatine + Orthophosphate (R01882)

[Substrates]
N-phosphocreatine; H2O

[Products]
creatine; phosphate

[Comment]
Also acts on N-phospho-arginine and other phosphoamides. Possibly identical with EC 3.1.3.9 (glucose-6-phosphatase) or EC 3.1.3.16 (protein-serine/threonine phosphatase).

[History]
EC 3.9.1.1 created 1961

[References]
Parvin R and Smith RA. Phosphoramidates. V. Probable identity of rat liver microsomal glucose 6-phosphatase, phosphoramidase, and phosphoramidate-hexose phosphotransferase. Biochemistry 8:1748-55 (1969) PMID:4308726
SINGER MF and FRUTON JS. Some properties of beef spleen phosphoamidase. J Biol Chem 229:111-9 (1957) PMID:13491564
SUNDARARAJAN TA and SARMA PS. Substrate specificity of phosphoprotein phosphatase from spleen. Biochem J 71:537-44 (1959) PMID:13638262
